ONECUT3 (one cut homeobox 3)
Homo sapiens, CollecTRI2

Regulator class: DNA-binding transcription factor
Content: signed links from curated resources and from text mining of abstracts (ExTRI2); counts in brackets are statements of an increase or a decrease

Activated targets (1):
- ONECUT1 (one cut homeobox 1): GOA; PMID 11944891

Targets with no sign in the literature, given a positive sign by the database's default rules (1):
- PDK1 (pyruvate dehydrogenase kinase 1): ExTRI2; PMID 37606818
